Cytosol;Nuclear speckles
Organism: Homo sapiens
Source: HPA subcellular, main location

Members (23):
1. AAGAB, ANXA9, ARMCX5, BLTP2, CIROZ, CRIP1, DYRK1A, LHPP, LIMK1, NFATC4, PTPRH, RBM41, RBP7, RPLP2, SERPINB13, SMC4, SPATA45, SSH3, TAB3, THEM6, THOC7, TREML1, UBAP2L